CA1
Organism: Homo sapiens
Identifier: P00915
Protein name: Carbonic anhydrase 1

Regulation collected from pathway and interaction resources:
1. Signalling regulators without a cited paper, each activates CA1: CA2, EPO, GATA1, MYB, SLC4A1 [Wang]
2. CDX2 (Homeobox protein CDX-2) induces transcription of CA1 [ExTRI, NTNU.Curated, PAZAR; PMID 8612644, 9512360]
3. GATA1 (Erythroid transcription factor) induces transcription of CA1 [ENCODE-proximal, ExTRI, NTNU.Curated; PMID 22609543]
4. Binding partners, no direction known: TFCP2 [HINT, IntAct; PMID 25910212, 25416956]

Intercellular roles and location: intracellular, receptor